PHAX-CBC complex (cap binding complex)

Organism: Homo sapiens

Subunits
Nuclear cap-binding protein subunit 1 (NCBP1, UniProt Q09161). Component of the cap-binding complex (CBC), which binds cotranscriptionally to the 5'-cap of pre-mRNAs and is involved in various processes such as pre-mRNA splicing, translation regulation, nonsense-mediated mRNA decay, RNA-mediated gene silencing (RNAi) by microRNAs (miRNAs) and mRNA export. The CBC complex is involved in mRNA export from the nucleus via its interaction with ALYREF/THOC4/ALY, leading to the recruitment of the mRNA export machinery to the 5'-end of mRNA and to mRNA export in a 5' to 3' direction through the nuclear pore. The CBC complex is also involved in mediating U snRNA and intronless mRNAs export from the nucleus. The CBC complex is essential for a pioneer round of mRNA translation, before steady state translation when the CBC complex is replaced by cytoplasmic cap-binding protein eIF4E. The pioneer round of mRNA translation mediated by the CBC complex plays a central role in nonsense-mediated mRNA decay (NMD), NMD only taking place in mRNAs bound to the CBC complex, but not on eIF4E-bound mRNAs. The CBC complex enhances NMD in mRNAs containing at least one exon-junction complex (EJC) via its interaction with UPF1, promoting the interaction between UPF1 and UPF2. The CBC complex is also involved in 'failsafe' NMD, which is independent of the EJC complex, while it does not participate in Staufen-mediated mRNA decay (SMD). During cell proliferation, the CBC complex is also involved in microRNAs (miRNAs) biogenesis via its interaction with SRRT/ARS2 and is required for miRNA-mediated RNA interference. The CBC complex also acts as a negative regulator of PARN, thereby acting as an inhibitor of mRNA deadenylation. In the CBC complex, NCBP1/CBP80 does not bind directly capped RNAs (m7GpppG-capped RNA) but is required to stabilize the movement of the N-terminal loop of NCBP2/CBP20 and lock the CBC into a high affinity cap-binding state with the cap structure.
Nuclear cap-binding protein subunit 2 (NCBP2, UniProt P52298). Component of the cap-binding complex (CBC), which binds co-transcriptionally to the 5' cap of pre-mRNAs and is involved in various processes such as pre-mRNA splicing, translation regulation, nonsense-mediated mRNA decay, RNA-mediated gene silencing (RNAi) by microRNAs (miRNAs) and mRNA export. The CBC complex is involved in mRNA export from the nucleus via its interaction with ALYREF/THOC4/ALY, leading to the recruitment of the mRNA export machinery to the 5' end of mRNA and to mRNA export in a 5' to 3' direction through the nuclear pore. The CBC complex is also involved in mediating U snRNA and intronless mRNAs export from the nucleus. The CBC complex is essential for a pioneer round of mRNA translation, before steady state translation when the CBC complex is replaced by cytoplasmic cap-binding protein eIF4E. The pioneer round of mRNA translation mediated by the CBC complex plays a central role in nonsense-mediated mRNA decay (NMD), NMD only taking place in mRNAs bound to the CBC complex, but not on eIF4E-bound mRNAs. The CBC complex enhances NMD in mRNAs containing at least one exon-junction complex (EJC) via its interaction with UPF1, promoting the interaction between UPF1 and UPF2. The CBC complex is also involved in 'failsafe' NMD, which is independent of the EJC complex, while it does not participate in Staufen-mediated mRNA decay (SMD). During cell proliferation, the CBC complex is also involved in microRNAs (miRNAs) biogenesis via its interaction with SRRT/ARS2, thereby being required for miRNA-mediated RNA interference. The CBC complex also acts as a negative regulator of PARN, thereby acting as an inhibitor of mRNA deadenylation. In the CBC complex, NCBP2/CBP20 recognizes and binds capped RNAs (m7GpppG-capped RNA) but requires NCBP1/CBP80 to stabilize the movement of its N-terminal loop and lock the CBC into a high affinity cap-binding state with the cap structure.
Phosphorylated adapter RNA export protein (PHAX, UniProt Q9H814). A phosphoprotein adapter involved in the XPO1-mediated U snRNA export from the nucleus. Bridge components required for U snRNA export, the cap binding complex (CBC)-bound snRNA on the one hand and the GTPase Ran in its active GTP-bound form together with the export receptor XPO1 on the other. Its phosphorylation in the nucleus is required for U snRNA export complex assembly and export, while its dephosphorylation in the cytoplasm causes export complex disassembly. It is recycled back to the nucleus via the importin alpha/beta heterodimeric import receptor. The directionality of nuclear export is thought to be conferred by an asymmetric distribution of the GTP- and GDP-bound forms of Ran between the cytoplasm and nucleus. Its compartmentalized phosphorylation cycle may also contribute to the directionality of export. Binds strongly to m7G-capped U1 and U5 small nuclear RNAs (snRNAs) in a sequence-unspecific manner and phosphorylation- independent manner. Plays also a role in the biogenesis of U3 small nucleolar RNA (snoRNA). Involved in the U3 snoRNA transport from nucleoplasm to Cajal bodies. Binds strongly to m7G-capped U3, U8 and U13 precursor snoRNAs and weakly to trimethylated (TMG)-capped U3, U8 and U13 snoRNAs. Binds also to telomerase RNA